tRNA modification (GO:0006400) (nuclear/cytosolic)
Organism: Schizosaccharomyces pombe
Type: Gene Ontology causal activity model

Activities in causal order:
1. protein-tRNA adaptor activity, enabled by tan1 [mutant phenotype: PMID 38295128]
   input: tRNA(Leu); tRNA(Ser)
   part of: tRNA acetylation [GO_REF:0000024]
   is constitutively upstream of step 2 (nat10 tRNA cytidine N4-acetyltransferase activity) [mutant phenotype: PMID 38295128]

2. tRNA cytidine N4-acetyltransferase activity, enabled by nat10 [biological aspect of ancestor: GO_REF:0000033]
   input: tRNA(Ser); tRNA(Leu)
   occurs in: nucleolus [GO_REF:0000033, PMID 16823372]

3. activity of trm82 [no data found: GO_REF:0000015]
   occurs in: nucleus [GO_REF:0000111]
   part of: tRNA (guanine-N7)-methylation [GO_REF:0000024]
   is constitutively upstream of step 4 (trm8 tRNA (guanine(46)-N7)-methyltransferase activity) [no data found: GO_REF:0000015]

4. tRNA (guanine(46)-N7)-methyltransferase activity, enabled by trm8 [biological aspect of ancestor, mutant phenotype: GO_REF:0000033, PMID 32841241]
   tRNA(Tyr) => tRNA(Pro)
   occurs in: nucleus [GO_REF:0000111]
   part of: tRNA (guanine-N7)-methylation [PMID 32841241]

5. tRNA methyltransferase activator activity, enabled by trm112 [biological aspect of ancestor: GO_REF:0000033]
   occurs in: cytosol
   part of: tRNA methylation [GO_REF:0000024]
   directly positively regulates (+) step 7 (trm9 tRNA (5-carboxymethyluridine(34)-5-O)-methyltransferase activity) [biological aspect of ancestor: GO_REF:0000033]

6. tRNA uridine(34) acetyltransferase activity, enabled by elongator holoenzyme complex (made of elp1, elp2, elp3, elp4, elp5, elp6) [sequence orthology: GO_REF:0000024]
   output: 5-(carboxymethyl)uridine 5'-monophosphate(2-) residue
   part of: tRNA wobble base 5-methoxycarbonylmethyl-2-thiouridinylation [GO_REF:0000024]

7. tRNA (5-carboxymethyluridine(34)-5-O)-methyltransferase activity, enabled by trm9 [biological aspect of ancestor: GO_REF:0000033]
   5-(carboxymethyl)uridine 5'-monophosphate(2-) residue => 5-(2-methoxy-2-oxoethyl)uridine 5'-monophosphate residue(1-) [GO_REF:0000033]
   part of: tRNA wobble uridine modification [GO_REF:0000033]

Gene products: elp1, elp2, elp3, elp4, elp5, elp6, nat10, tan1, trm112, trm8, trm82, trm9